# RAI1
Type: protein
Organism: Homo sapiens
Identifier: Q7Z5J4
Protein name: Retinoic acid-induced protein 1

Targets:
1. RAI1 increases the expression of ARNTL by transcriptional regulation (indirect). PMID 22578325
2. RAI1 increases the expression of CLOCK by transcriptional regulation. PMID 22578325
3. RAI1 increases the expression of CLOCK/BMAL1 (complex) by transcriptional regulation (indirect). PMID 22578325
4. RAI1 increases the expression of CRY1 by transcriptional regulation (indirect). PMID 22578325
5. RAI1 increases the expression of PER2 by transcriptional regulation (indirect). PMID 22578325
6. RAI1 increases the expression of PER3 by transcriptional regulation (indirect). PMID 22578325